KCa2.2
Class: voltage-gated ion channel
Family: Calcium- and sodium-activated potassium channels (KCa, KNa)
Genes: human KCNN2; mouse Kcnn2; rat Kcnn2

Ligands:
- Endogenous: Ca2+ (activator, agonist; pEC50 6.1-6.4; rat; PMID 8781233, 9524139)
- Endogenous: Ca2+ (activator, agonist; pEC50 6.2-6.5; human; PMID 9774106, 16239218, 10991935)
- Approved drug: chlorzoxazone (activator; pEC50 3.0-4.1; rat; PMID 10712246, 11181893)
- Approved drug: riluzole (activator, agonist; pEC50 4.9; rat; PMID 18955585)
- Approved drug: tetrandrine (channel blocker, inhibition; pKi 6.5; human; PMID 38352826)
- Approved drug: tubocurarine (channel blocker, antagonist; pIC50 4.8-5.6; rat; PMID 8781233, 10696100, 9287325)
- Approved drug: tubocurarine (channel blocker, antagonist; pIC50 5.7; human; PMID 10713270)
- CyPPA (activator, agonist; pEC50 4.9; human; PMID 17486140)
- DC-EBIO (activator, agonist; pEC50 4.6; human; PMID 16239218)
- EBIO (activator, agonist; pEC50 3.3; human; PMID 16239218, 20359520)
- NS13001 (activator, agonist; pEC50 5.7; mouse; PMID 23102227)
- NS309 (activator, agonist; pEC50 6.2; human; PMID 15471565, 16239218, 20359520)
- SKA-31 (activator, agonist; pEC50 5.7; human; PMID 18955585)
- rimtuzalcap (activator; pIC50 5.3; human; PMID 40470184)
- zoxazolamine (activator, agonist; pEC50 3.2; rat; PMID 10712246, 11181893)
- AP30663 (channel blocker; pIC50 5.6; human; PMID 32477117, 38092897)
- NS8593 (channel blocker; pIC50 6.4; human; PMID 16926279)
- P05 (channel blocker, antagonist; pIC50 7.7; human; PMID 11527975)
- UCL1684 (channel blocker, antagonist; pIC50 9.4; rat; PMID 10696100)
- UCL1848 (channel blocker, antagonist; pIC50 9.6; human; PMID 11278890)
- UCL1848 (channel blocker, antagonist; pIC50 9.9-10.0; rat; PMID 14559917)
- apamin (channel blocker, antagonist; pIC50 10.1-10.2; rat; PMID 8781233, 10696100)
- bicuculline (channel blocker, antagonist; pIC50 4.6; rat; PMID 10696100)
- dequalinium (channel blocker, antagonist; pIC50 6.5-6.8; rat; PMID 10696100, 10915830)
- leiurotoxin I (channel blocker, antagonist; pIC50 9.5-9.7; human; PMID 11527975, 10713270)
- leiurotoxin I (channel blocker, antagonist; pIC50 9.5; rat; PMID 10696100)
- tamapin (channel blocker, antagonist; pIC50 10.6; rat; PMID 12239213)
- tetraethylammonium (channel blocker; pIC50 2.7; human; PMID 20359520)
- RA-2 (gating inhibitor, antagonist; pIC50 7.7; mouse; PMID 25468883)
- AP14145 (inhibitor; pIC50 6.0; human; PMID 28925012, 29018164)
- AP30663 (inhibitor; pIC50 5.6; human; PMID 38092897)
- Lei-Dab7 (inhibitor; pIC50 8.4; human; PMID 11527975)
- UCL1684 (inhibitor; pIC50 10.1; human; PMID 11278890, 20359520, 40246884)
- apamin (inhibitor, non-selective; pKd 9.4; human; PMID 10713270)